Relations of Homo sapiens 12-HHTrE in Comparative Toxicogenomics Database, through Pathway Commons

12-HHTrE is produced from arachidonic acid.